Reaction catalysed:
- 6 Fe(III)-[cytochrome c] + NH4(+) + 2 H2O = 6 Fe(II)-[cytochrome c] + nitrite + 8 H(+)
Rhea reactions: 6 Fe(III)-[cytochrome c] + NH4(+) + 2 H2O = 6 Fe(II)-[cytochrome c] + nitrite + 8 H(+) (RHEA:13089)
Cofactors recorded on its proteins: Ca(2+) (79), heme c (77), heme (2)
Pathways recorded on its proteins:
- Nitrogen metabolism; nitrate reduction (assimilation) (78)

Swiss-Prot proteins (79 in 79 organisms):
- Aliarcobacter butzleri (strain RM4018) (Arcobacter butzleri): nrfA (A8ERP8)
- Aliivibrio fischeri (strain ATCC 700601 / ES114) (Vibrio fischeri): nrfA (Q5E4J7)
- Aliivibrio fischeri (strain MJ11) (Vibrio fischeri): nrfA (B5FEY0)
- Aliivibrio salmonicida (strain LFI1238) (Vibrio salmonicida (strain LFI1238)): nrfA (B6EH98)
- Bacteroides fragilis (strain ATCC 25285 / DSM 2151 / CCUG 4856 / JCM 11019 / LMG 10263 / NCTC 9343 / Onslow / VPI 2553 / EN-2): nrfA (Q5LI95)
- Bacteroides fragilis (strain YCH46): nrfA (Q64ZA7)
- Bacteroides thetaiotaomicron (strain ATCC 29148 / DSM 2079 / JCM 5827 / CCUG 10774 / NCTC 10582 / VPI-5482 / E50): nrfA (Q8A7V7)
- Citrobacter koseri (strain ATCC BAA-895 / CDC 4225-83 / SGSC4696): nrfA (A8AN26)
- Desulfotalea psychrophila (strain LSv54 / DSM 12343): nrfA (Q6ARF1)
- Edwardsiella ictaluri (strain 93-146): nrfA (C5BES4)
- Escherichia coli (strain 55989 / EAEC): nrfA (B7LB19)
- Escherichia coli (strain ATCC 8739 / DSM 1576 / NBRC 3972 / NCIMB 8545 / WDCM 00012 / Crooks): nrfA (B1IUI1)
- Escherichia coli (strain K12 / DH10B): nrfA (B1XCV6)
- Escherichia coli (strain K12 / MC4100 / BW2952): nrfA (C5A163)
- Escherichia coli (strain K12): nrfA (P0ABK9)
- Escherichia coli (strain SE11): nrfA (B6I5T8)
- Escherichia coli (strain SMS-3-5 / SECEC): nrfA (B1LPN5)
- Escherichia coli (strain UTI89 / UPEC): nrfA (Q1R3J6)
- Escherichia coli O127:H6 (strain E2348/69 / EPEC): nrfA (B7UPN8)
- Escherichia coli O139:H28 (strain E24377A / ETEC): nrfA (A7ZUU5)
- Escherichia coli O157:H7: nrfA (P0ABL0)
- Escherichia coli O157:H7 (strain EC4115 / EHEC): nrfA (B5Z1D1)
- Escherichia coli O17:K52:H18 (strain UMN026 / ExPEC): nrfA (B7NG13)
- Escherichia coli O1:K1 / APEC: nrfA (A1AIR1)
- Escherichia coli O45:K1 (strain S88 / ExPEC): nrfA (B7MJT8)
- Escherichia coli O6:H1 (strain CFT073 / ATCC 700928 / UPEC): nrfA (Q8CVI1)
- Escherichia coli O6:K15:H31 (strain 536 / UPEC): nrfA (Q0T9X8)
- Escherichia coli O7:K1 (strain IAI39 / ExPEC): nrfA (B7NSN2)
- Escherichia coli O8 (strain IAI1): nrfA (B7M7Y3)
- Escherichia coli O81 (strain ED1a): nrfA (B7N2T7)
- Escherichia coli O9:H4 (strain HS): nrfA (A8A7H1)
- Haemophilus ducreyi (strain 35000HP / ATCC 700724): nrfA (Q7VNX8)
- Haemophilus influenzae (strain 86-028NP): nrfA (Q4QLL8)
- Haemophilus influenzae (strain ATCC 51907 / DSM 11121 / KW20 / Rd): nrfA (P45017)
- Mannheimia haemolytica (Pasteurella haemolytica): nrfA (Q06PW6)
- Mannheimia succiniciproducens (strain KCTC 0769BP / MBEL55E): nrfA (Q65RI4)
- Maridesulfovibrio salexigens (strain ATCC 14822 / DSM 2638 / NCIMB 8403 / VKM B-1763) (Desulfovibrio salexigens): nrfA (C6BYZ2)
- Nitratidesulfovibrio vulgaris (strain ATCC 29579 / DSM 644 / CCUG 34227 / NCIMB 8303 / VKM B-1760 / Hildenborough) (Desulfovibrio vulgaris): nrfA (Q72EF3)
- Parabacteroides distasonis (strain ATCC 8503 / DSM 20701 / CIP 104284 / JCM 5825 / NCTC 11152): nrfA (A6L890)
- Pasteurella multocida (strain Pm70): nrfA (Q9CPL4)
- Pectobacterium atrosepticum (strain SCRI 1043 / ATCC BAA-672) (Erwinia carotovora subsp. atroseptica): nrfA (Q6D613)
- Pectobacterium carotovorum subsp. carotovorum (strain PC1): nrfA (C6DK80)
- Photobacterium profundum (strain SS9): nrfA (Q6LSQ7)
- Porphyromonas gingivalis (strain ATCC BAA-308 / W83): nrfA (Q7MTW1)
- Salmonella agona (strain SL483): nrfA (B5F2F2)
- Salmonella arizonae (strain ATCC BAA-731 / CDC346-86 / RSK2980): nrfA (A9MGK5)
- Salmonella choleraesuis (strain SC-B67): nrfA (Q57GV0)
- Salmonella dublin (strain CT_02021853): nrfA (B5FRF3)
- Salmonella enteritidis PT4 (strain P125109): nrfA (B5QZA1)
- Salmonella gallinarum (strain 287/91 / NCTC 13346): nrfA (B5R941)
- Salmonella heidelberg (strain SL476): nrfA (B4TEB5)
- Salmonella newport (strain SL254): nrfA (B4T1X2)
- Salmonella paratyphi A (strain AKU_12601): nrfA (B5BJZ8)
- Salmonella paratyphi A (strain ATCC 9150 / SARB42): nrfA (Q5PJ02)
- Salmonella paratyphi B (strain ATCC BAA-1250 / SPB7): nrfA (A9N1R7)
- Salmonella paratyphi C (strain RKS4594): nrfA (C0Q554)
- Salmonella schwarzengrund (strain CVM19633): nrfA (B4TRK5)
- Salmonella typhi: nrfA (Q8Z1Q9)
- Salmonella typhimurium (strain LT2 / SGSC1412 / ATCC 700720): nrfA (Q8ZKF5)
- Shewanella amazonensis (strain ATCC BAA-1098 / SB2B): nrfA (A1S3A0)
- Shewanella frigidimarina (strain NCIMB 400): nrfA (Q087T3)
- Shewanella oneidensis (strain ATCC 700550 / JCM 31522 / CIP 106686 / LMG 19005 / NCIMB 14063 / MR-1): nrfA (Q8EAC7)
- Shewanella putrefaciens (strain CN-32 / ATCC BAA-453): nrfA (A4Y382)
- Shewanella sediminis (strain HAW-EB3): nrfA (A8FRR9)
- Shewanella sp. (strain ANA-3): nrfA (A0KSX7)
- Shewanella sp. (strain MR-4): nrfA (Q0HMH8)
- Shewanella sp. (strain MR-7): nrfA (Q0HRB0)
- Shewanella sp. (strain W3-18-1): nrfA (A1RNQ3)
- Shewanella woodyi (strain ATCC 51908 / MS32): nrfA (B1KFU9)
- Shigella boydii serotype 18 (strain CDC 3083-94 / BS512): nrfA (B2TXA4)
- Shigella boydii serotype 4 (strain Sb227): nrfA (Q31TS5)
- Shigella flexneri: nrfA (Q83P93)
- Shigella sonnei (strain Ss046): nrfA (Q3YUR5)
- Sulfurospirillum deleyianum: nrfA (Q9Z4P4)
- Thioalkalivibrio nitratireducens (strain DSM 14787 / UNIQEM 213 / ALEN2): nir (L0DSL2)
- Vibrio parahaemolyticus serotype O3:K6 (strain RIMD 2210633): nrfA (Q87ND9)
- Vibrio vulnificus (strain CMCP6): nrfA (Q8D8E5)
- Vibrio vulnificus (strain YJ016): nrfA (Q7MM23)
- Wolinella succinogenes (strain ATCC 29543 / DSM 1740 / CCUG 13145 / JCM 31913 / LMG 7466 / NCTC 11488 / FDC 602W) (Vibrio succinogenes): nrfA (Q9S1E5)

This is EC 1.7.2.2, nitrite reductase (cytochrome; ammonia-forming).
Other names: cytochrome c552; cytochrome c nitrite reductase; multiheme nitrite reductase
Class: Oxidoreductases (EC 1.-.-.-) > Acting on other nitrogenous compounds as donors (EC 1.7.-.-) > With a cytochrome as acceptor (EC 1.7.2.-)
Comments:
- The enzyme also reduces nitric oxide and hydroxylamine to ammonia, and sulfite to sulfide.
